An adult case of NOTCH3 mutation in pulmonary artery hypertension
An adult case of NOTCH3 mutation in pulmonary artery hypertension. Akhilesh A. Padhye, et al. Pulm Circ. 2022 Jan;12(1):e12050. PMC9052997, F1

Notch3 signaling pathway in a pulmonary vascular smooth muscle cell. Left figure is the canonical pathway and right figure is the proposed pathway with Notch3 mutation. Canonical pathway description (left pathway): Cell membrane‐bound ligands (Jagged‐1) on the signaling cell physically bind with the extracellular domain (epidermal growth factor [EGF]‐like repeats) of the NOTCH protein receptor. This triggers protease‐driven cleavage of the intracellular domain of the NOTCH protein which then translocates to the nucleus, binding with recombining binding protein suppressor (RBPJ) to active HES gene transcription. This subsequently leads to downstream effects on the vascular smooth muscle cells. Mutation pathway (right pathway): mutations can lead to improper signaling of the Notch3 protein and overexpression of downstream antiapoptotic factors and cell cycle promoters (cyclin D) leading to proliferation, prosurvival pulmonary vascular smooth muscle cells

Text mining of the figure suggests these Homo sapiens genes: NOTCH3, RBPJ, HEY
